(3S)-2-Oxo-3-phenylbutanoate (cpd31253) in ModelSEED biochemistry

formula C10H9O3, charge -1, mass 178.063; SMILES C[C@H](C(=O)C(=O)[O-])c1ccccc1; InChIKey AXLLOSUYAVXOIN-ZETCQYMHSA-M

Synonyms: (3S)-3-methyl-2-oxo-3-phenylpropanoate; (3S)-2-keto-3-phenylbutanoate; (3S)-2-keto-3-phenylbutyrate; (3S)-2-oxo-3-phenylbutyrate; (3S)-3-methyl-2-keto-3-phenylpropanoate; (3S)-3-methyl-2-keto-3-phenylpropionate; (3S)-3-methyl-2-oxo-3-phenylpropionate; (3S)-beta-Methylphenylpyruvate

KEGG C20646; MetaCyc CPD-15344; ChEBI 74119

Formed in:
- S-Adenosyl-L-methionine + Phenylpyruvate => S-Adenosyl-homocysteine + H+ + (3S)-2-Oxo-3-phenylbutanoate (rxn40229, EC 2.1.1.281)
- 2-Oxoglutarate + (2S,3S)-2-amino-3-phenylbutanoate <=> L-Glutamate + (3S)-2-Oxo-3-phenylbutanoate (rxn46324, EC 2.6.1.107)